4-(5-benzo(1,3)dioxol-5-yl-4-pyridin-2-yl-1H-imidazol-2-yl)benzamide (part 63 of 119)
Homo sapiens, Comparative Toxicogenomics Database, MeSH C459179

- [NOG protein co-treated with mercuric bromide co-treated with dorsomorphin co-treated with 4-(5-benzo(1,3)dioxol-5-yl-4-pyridin-2-yl-1H-imidazol-2-yl)benzamide] results in increased expression of MAL2 mRNA (PMID 27188386)
- [NOG protein co-treated with Phenylmercuric Acetate co-treated with dorsomorphin co-treated with 4-(5-benzo(1,3)dioxol-5-yl-4-pyridin-2-yl-1H-imidazol-2-yl)benzamide] results in increased expression of MAL2 mRNA (PMID 27188386)
- [NOG protein co-treated with trichostatin A co-treated with dorsomorphin co-treated with 4-(5-benzo(1,3)dioxol-5-yl-4-pyridin-2-yl-1H-imidazol-2-yl)benzamide] results in increased expression of MAL2 mRNA (PMID 27188386)
- [NOG protein co-treated with Valproic Acid co-treated with dorsomorphin co-treated with 4-(5-benzo(1,3)dioxol-5-yl-4-pyridin-2-yl-1H-imidazol-2-yl)benzamide] results in increased expression of MAL2 mRNA (PMID 27188386)
- [NOG protein co-treated with trichostatin A co-treated with dorsomorphin co-treated with 4-(5-benzo(1,3)dioxol-5-yl-4-pyridin-2-yl-1H-imidazol-2-yl)benzamide] results in decreased expression of MALAT1 mRNA (PMID 27188386)
- [NOG protein co-treated with Valproic Acid co-treated with dorsomorphin co-treated with 4-(5-benzo(1,3)dioxol-5-yl-4-pyridin-2-yl-1H-imidazol-2-yl)benzamide] results in decreased expression of MALAT1 mRNA (PMID 27188386)
- [NOG protein co-treated with Phenylmercuric Acetate co-treated with dorsomorphin co-treated with 4-(5-benzo(1,3)dioxol-5-yl-4-pyridin-2-yl-1H-imidazol-2-yl)benzamide] results in increased expression of MALT1 mRNA (PMID 27188386)
- [NOG protein co-treated with Valproic Acid co-treated with dorsomorphin co-treated with 4-(5-benzo(1,3)dioxol-5-yl-4-pyridin-2-yl-1H-imidazol-2-yl)benzamide] results in increased expression of MALT1 mRNA (PMID 27188386)
- [NOG protein co-treated with entinostat co-treated with dorsomorphin co-treated with 4-(5-benzo(1,3)dioxol-5-yl-4-pyridin-2-yl-1H-imidazol-2-yl)benzamide] results in decreased expression of MAMDC2 mRNA (PMID 27188386)
- [NOG protein co-treated with Phenylmercuric Acetate co-treated with dorsomorphin co-treated with 4-(5-benzo(1,3)dioxol-5-yl-4-pyridin-2-yl-1H-imidazol-2-yl)benzamide] results in increased expression of MAMDC2 mRNA (PMID 27188386)
- [NOG protein co-treated with trichostatin A co-treated with dorsomorphin co-treated with 4-(5-benzo(1,3)dioxol-5-yl-4-pyridin-2-yl-1H-imidazol-2-yl)benzamide] results in decreased expression of MAMDC2 mRNA (PMID 27188386)
- [NOG protein co-treated with Valproic Acid co-treated with dorsomorphin co-treated with 4-(5-benzo(1,3)dioxol-5-yl-4-pyridin-2-yl-1H-imidazol-2-yl)benzamide] results in decreased expression of MAMDC2 mRNA (PMID 27188386)
- [NOG protein co-treated with entinostat co-treated with dorsomorphin co-treated with 4-(5-benzo(1,3)dioxol-5-yl-4-pyridin-2-yl-1H-imidazol-2-yl)benzamide] results in decreased expression of MAML2 mRNA (PMID 27188386)
- [NOG protein co-treated with Phenylmercuric Acetate co-treated with dorsomorphin co-treated with 4-(5-benzo(1,3)dioxol-5-yl-4-pyridin-2-yl-1H-imidazol-2-yl)benzamide] results in increased expression of MAML2 mRNA (PMID 27188386)
- [NOG protein co-treated with trichostatin A co-treated with dorsomorphin co-treated with 4-(5-benzo(1,3)dioxol-5-yl-4-pyridin-2-yl-1H-imidazol-2-yl)benzamide] results in increased expression of MAML2 mRNA (PMID 27188386)
- [NOG protein co-treated with Vorinostat co-treated with dorsomorphin co-treated with 4-(5-benzo(1,3)dioxol-5-yl-4-pyridin-2-yl-1H-imidazol-2-yl)benzamide] results in increased expression of MAML2 mRNA (PMID 27188386)
- [NOG protein co-treated with mercuric bromide co-treated with dorsomorphin co-treated with 4-(5-benzo(1,3)dioxol-5-yl-4-pyridin-2-yl-1H-imidazol-2-yl)benzamide] results in increased expression of MAN1A1 mRNA (PMID 27188386)
- [NOG protein co-treated with Panobinostat co-treated with dorsomorphin co-treated with 4-(5-benzo(1,3)dioxol-5-yl-4-pyridin-2-yl-1H-imidazol-2-yl)benzamide] results in increased expression of MAN1A1 mRNA (PMID 27188386)
- [NOG protein co-treated with p-Chloromercuribenzoic Acid co-treated with dorsomorphin co-treated with 4-(5-benzo(1,3)dioxol-5-yl-4-pyridin-2-yl-1H-imidazol-2-yl)benzamide] results in increased expression of MAN1A1 mRNA (PMID 27188386)
- [NOG protein co-treated with Phenylmercuric Acetate co-treated with dorsomorphin co-treated with 4-(5-benzo(1,3)dioxol-5-yl-4-pyridin-2-yl-1H-imidazol-2-yl)benzamide] results in increased expression of MAN1A1 mRNA (PMID 27188386)
- [NOG protein co-treated with trichostatin A co-treated with dorsomorphin co-treated with 4-(5-benzo(1,3)dioxol-5-yl-4-pyridin-2-yl-1H-imidazol-2-yl)benzamide] results in increased expression of MAN1A1 mRNA (PMID 27188386)
- [NOG protein co-treated with Valproic Acid co-treated with dorsomorphin co-treated with 4-(5-benzo(1,3)dioxol-5-yl-4-pyridin-2-yl-1H-imidazol-2-yl)benzamide] results in increased expression of MAN1A1 mRNA (PMID 27188386)
- [NOG protein co-treated with Vorinostat co-treated with dorsomorphin co-treated with 4-(5-benzo(1,3)dioxol-5-yl-4-pyridin-2-yl-1H-imidazol-2-yl)benzamide] results in increased expression of MAN1A1 mRNA (PMID 27188386)
- [NOG protein co-treated with Phenylmercuric Acetate co-treated with dorsomorphin co-treated with 4-(5-benzo(1,3)dioxol-5-yl-4-pyridin-2-yl-1H-imidazol-2-yl)benzamide] results in increased expression of MAN1A2 mRNA (PMID 27188386)
- [NOG protein co-treated with Valproic Acid co-treated with dorsomorphin co-treated with 4-(5-benzo(1,3)dioxol-5-yl-4-pyridin-2-yl-1H-imidazol-2-yl)benzamide] results in increased expression of MAN1A2 mRNA (PMID 27188386)
- [NOG protein co-treated with mercuric bromide co-treated with dorsomorphin co-treated with 4-(5-benzo(1,3)dioxol-5-yl-4-pyridin-2-yl-1H-imidazol-2-yl)benzamide] results in decreased expression of MAN1C1 mRNA (PMID 27188386)
- [NOG protein co-treated with p-Chloromercuribenzoic Acid co-treated with dorsomorphin co-treated with 4-(5-benzo(1,3)dioxol-5-yl-4-pyridin-2-yl-1H-imidazol-2-yl)benzamide] results in decreased expression of MAN1C1 mRNA (PMID 27188386)
- [NOG protein co-treated with Phenylmercuric Acetate co-treated with dorsomorphin co-treated with 4-(5-benzo(1,3)dioxol-5-yl-4-pyridin-2-yl-1H-imidazol-2-yl)benzamide] results in decreased expression of MAN1C1 mRNA (PMID 27188386)
- [NOG protein co-treated with Valproic Acid co-treated with dorsomorphin co-treated with 4-(5-benzo(1,3)dioxol-5-yl-4-pyridin-2-yl-1H-imidazol-2-yl)benzamide] results in increased expression of MAN1C1 mRNA (PMID 27188386)
- [NOG protein co-treated with trichostatin A co-treated with dorsomorphin co-treated with 4-(5-benzo(1,3)dioxol-5-yl-4-pyridin-2-yl-1H-imidazol-2-yl)benzamide] results in decreased expression of MAN2A1 mRNA (PMID 27188386)
- [NOG protein co-treated with entinostat co-treated with dorsomorphin co-treated with 4-(5-benzo(1,3)dioxol-5-yl-4-pyridin-2-yl-1H-imidazol-2-yl)benzamide] results in decreased expression of MAN2A2 mRNA (PMID 27188386)
- [NOG protein co-treated with Valproic Acid co-treated with dorsomorphin co-treated with 4-(5-benzo(1,3)dioxol-5-yl-4-pyridin-2-yl-1H-imidazol-2-yl)benzamide] results in decreased expression of MAN2A2 mRNA (PMID 27188386)
- [NOG protein co-treated with Phenylmercuric Acetate co-treated with dorsomorphin co-treated with 4-(5-benzo(1,3)dioxol-5-yl-4-pyridin-2-yl-1H-imidazol-2-yl)benzamide] results in increased expression of MAN2B2 mRNA (PMID 27188386)
- [NOG protein co-treated with Panobinostat co-treated with dorsomorphin co-treated with 4-(5-benzo(1,3)dioxol-5-yl-4-pyridin-2-yl-1H-imidazol-2-yl)benzamide] results in increased expression of MANEAL mRNA (PMID 27188386)
- [NOG protein co-treated with Valproic Acid co-treated with dorsomorphin co-treated with 4-(5-benzo(1,3)dioxol-5-yl-4-pyridin-2-yl-1H-imidazol-2-yl)benzamide] results in increased expression of MANEAL mRNA (PMID 27188386)
- [NOG protein co-treated with entinostat co-treated with dorsomorphin co-treated with 4-(5-benzo(1,3)dioxol-5-yl-4-pyridin-2-yl-1H-imidazol-2-yl)benzamide] results in increased expression of MAOA mRNA (PMID 27188386)
- [NOG protein co-treated with Phenylmercuric Acetate co-treated with dorsomorphin co-treated with 4-(5-benzo(1,3)dioxol-5-yl-4-pyridin-2-yl-1H-imidazol-2-yl)benzamide] results in decreased expression of MAOA mRNA (PMID 27188386)
- [NOG protein co-treated with Thimerosal co-treated with dorsomorphin co-treated with 4-(5-benzo(1,3)dioxol-5-yl-4-pyridin-2-yl-1H-imidazol-2-yl)benzamide] results in increased expression of MAOA mRNA (PMID 27188386)
- [NOG protein co-treated with Valproic Acid co-treated with dorsomorphin co-treated with 4-(5-benzo(1,3)dioxol-5-yl-4-pyridin-2-yl-1H-imidazol-2-yl)benzamide] results in increased expression of MAOA mRNA (PMID 27188386)
- [NOG protein co-treated with Valproic Acid co-treated with dorsomorphin co-treated with 4-(5-benzo(1,3)dioxol-5-yl-4-pyridin-2-yl-1H-imidazol-2-yl)benzamide] results in decreased expression of MAOB mRNA (PMID 27188386)
- [NOG protein co-treated with Vorinostat co-treated with dorsomorphin co-treated with 4-(5-benzo(1,3)dioxol-5-yl-4-pyridin-2-yl-1H-imidazol-2-yl)benzamide] results in decreased expression of MAOB mRNA (PMID 27188386)
- [NOG protein co-treated with mercuric bromide co-treated with dorsomorphin co-treated with 4-(5-benzo(1,3)dioxol-5-yl-4-pyridin-2-yl-1H-imidazol-2-yl)benzamide] results in increased expression of MAP1A mRNA (PMID 27188386)
- [NOG protein co-treated with p-Chloromercuribenzoic Acid co-treated with dorsomorphin co-treated with 4-(5-benzo(1,3)dioxol-5-yl-4-pyridin-2-yl-1H-imidazol-2-yl)benzamide] results in increased expression of MAP1A mRNA (PMID 27188386)
- [NOG protein co-treated with Phenylmercuric Acetate co-treated with dorsomorphin co-treated with 4-(5-benzo(1,3)dioxol-5-yl-4-pyridin-2-yl-1H-imidazol-2-yl)benzamide] results in increased expression of MAP1A mRNA (PMID 27188386)
- [NOG protein co-treated with methylmercuric chloride co-treated with dorsomorphin co-treated with 4-(5-benzo(1,3)dioxol-5-yl-4-pyridin-2-yl-1H-imidazol-2-yl)benzamide] results in increased expression of MAP1B mRNA (PMID 27188386)
- [NOG protein co-treated with Phenylmercuric Acetate co-treated with dorsomorphin co-treated with 4-(5-benzo(1,3)dioxol-5-yl-4-pyridin-2-yl-1H-imidazol-2-yl)benzamide] results in increased expression of MAP1B mRNA (PMID 27188386)
- 4-(5-benzo(1,3)dioxol-5-yl-4-pyridin-2-yl-1H-imidazol-2-yl)benzamide inhibits the reaction [[Cadmium Chloride results in increased abundance of Cadmium] which results in increased phosphorylation of MAP1LC3B protein] (PMID 30804470)
- [NOG protein co-treated with Panobinostat co-treated with dorsomorphin co-treated with 4-(5-benzo(1,3)dioxol-5-yl-4-pyridin-2-yl-1H-imidazol-2-yl)benzamide] results in increased expression of MAP1LC3C mRNA (PMID 27188386)
- [NOG protein co-treated with Phenylmercuric Acetate co-treated with dorsomorphin co-treated with 4-(5-benzo(1,3)dioxol-5-yl-4-pyridin-2-yl-1H-imidazol-2-yl)benzamide] results in increased expression of MAP1LC3C mRNA (PMID 27188386)
- [NOG protein co-treated with Thimerosal co-treated with dorsomorphin co-treated with 4-(5-benzo(1,3)dioxol-5-yl-4-pyridin-2-yl-1H-imidazol-2-yl)benzamide] results in decreased expression of MAP1LC3C mRNA (PMID 27188386)
- [NOG protein co-treated with Vorinostat co-treated with dorsomorphin co-treated with 4-(5-benzo(1,3)dioxol-5-yl-4-pyridin-2-yl-1H-imidazol-2-yl)benzamide] results in increased expression of MAP1LC3C mRNA (PMID 27188386)
- [4-(5-benzo(1,3)dioxol-5-yl-4-pyridin-2-yl-1H-imidazol-2-yl)benzamide co-treated with LDN 193189] results in increased expression of MAP2 mRNA (PMID 32949729)
- Aldicarb promotes the reaction [[4-(5-benzo(1,3)dioxol-5-yl-4-pyridin-2-yl-1H-imidazol-2-yl)benzamide co-treated with LDN 193189] results in increased expression of MAP2 mRNA] (PMID 32949729)
- Carbaryl promotes the reaction [[4-(5-benzo(1,3)dioxol-5-yl-4-pyridin-2-yl-1H-imidazol-2-yl)benzamide co-treated with LDN 193189] results in increased expression of MAP2 mRNA] (PMID 32949729)
- Dieldrin promotes the reaction [[4-(5-benzo(1,3)dioxol-5-yl-4-pyridin-2-yl-1H-imidazol-2-yl)benzamide co-treated with LDN 193189] results in increased expression of MAP2 mRNA] (PMID 32949729)
- Heptachlor promotes the reaction [[4-(5-benzo(1,3)dioxol-5-yl-4-pyridin-2-yl-1H-imidazol-2-yl)benzamide co-treated with LDN 193189] results in increased expression of MAP2 mRNA] (PMID 32949729)
- Hexachlorocyclohexane promotes the reaction [[4-(5-benzo(1,3)dioxol-5-yl-4-pyridin-2-yl-1H-imidazol-2-yl)benzamide co-treated with LDN 193189] results in increased expression of MAP2 mRNA] (PMID 32949729)
- Hexachlorophene inhibits the reaction [[4-(5-benzo(1,3)dioxol-5-yl-4-pyridin-2-yl-1H-imidazol-2-yl)benzamide co-treated with LDN 193189] results in increased expression of MAP2 mRNA] (PMID 32949729)
- [NOG protein co-treated with Panobinostat co-treated with dorsomorphin co-treated with 4-(5-benzo(1,3)dioxol-5-yl-4-pyridin-2-yl-1H-imidazol-2-yl)benzamide] results in increased expression of MAP2 mRNA (PMID 27188386)
- [NOG protein co-treated with Phenylmercuric Acetate co-treated with dorsomorphin co-treated with 4-(5-benzo(1,3)dioxol-5-yl-4-pyridin-2-yl-1H-imidazol-2-yl)benzamide] results in increased expression of MAP2 mRNA (PMID 27188386)
- Rotenone inhibits the reaction [[4-(5-benzo(1,3)dioxol-5-yl-4-pyridin-2-yl-1H-imidazol-2-yl)benzamide co-treated with LDN 193189] results in increased expression of MAP2 mRNA] (PMID 32949729)
- Valproic Acid promotes the reaction [[4-(5-benzo(1,3)dioxol-5-yl-4-pyridin-2-yl-1H-imidazol-2-yl)benzamide co-treated with LDN 193189] results in increased expression of MAP2 mRNA] (PMID 32949729)
- [NOG protein co-treated with Valproic Acid co-treated with dorsomorphin co-treated with 4-(5-benzo(1,3)dioxol-5-yl-4-pyridin-2-yl-1H-imidazol-2-yl)benzamide] results in decreased expression of MAP2K5 mRNA (PMID 27188386)
- [NOG protein co-treated with mercuric bromide co-treated with dorsomorphin co-treated with 4-(5-benzo(1,3)dioxol-5-yl-4-pyridin-2-yl-1H-imidazol-2-yl)benzamide] results in decreased expression of MAP2K6 mRNA (PMID 27188386)
- [NOG protein co-treated with Panobinostat co-treated with dorsomorphin co-treated with 4-(5-benzo(1,3)dioxol-5-yl-4-pyridin-2-yl-1H-imidazol-2-yl)benzamide] results in decreased expression of MAP2K6 mRNA (PMID 27188386)
- [NOG protein co-treated with p-Chloromercuribenzoic Acid co-treated with dorsomorphin co-treated with 4-(5-benzo(1,3)dioxol-5-yl-4-pyridin-2-yl-1H-imidazol-2-yl)benzamide] results in decreased expression of MAP2K6 mRNA (PMID 27188386)
- [NOG protein co-treated with Phenylmercuric Acetate co-treated with dorsomorphin co-treated with 4-(5-benzo(1,3)dioxol-5-yl-4-pyridin-2-yl-1H-imidazol-2-yl)benzamide] results in decreased expression of MAP2K6 mRNA (PMID 27188386)
- [NOG protein co-treated with trichostatin A co-treated with dorsomorphin co-treated with 4-(5-benzo(1,3)dioxol-5-yl-4-pyridin-2-yl-1H-imidazol-2-yl)benzamide] results in decreased expression of MAP2K6 mRNA (PMID 27188386)
- [NOG protein co-treated with Valproic Acid co-treated with dorsomorphin co-treated with 4-(5-benzo(1,3)dioxol-5-yl-4-pyridin-2-yl-1H-imidazol-2-yl)benzamide] results in decreased expression of MAP2K6 mRNA (PMID 27188386)
- [NOG protein co-treated with Valproic Acid co-treated with dorsomorphin co-treated with 4-(5-benzo(1,3)dioxol-5-yl-4-pyridin-2-yl-1H-imidazol-2-yl)benzamide] results in decreased expression of MAP3K12 mRNA (PMID 27188386)
- [NOG protein co-treated with mercuric bromide co-treated with dorsomorphin co-treated with 4-(5-benzo(1,3)dioxol-5-yl-4-pyridin-2-yl-1H-imidazol-2-yl)benzamide] results in increased expression of MAP3K14 mRNA (PMID 27188386)
- [NOG protein co-treated with p-Chloromercuribenzoic Acid co-treated with dorsomorphin co-treated with 4-(5-benzo(1,3)dioxol-5-yl-4-pyridin-2-yl-1H-imidazol-2-yl)benzamide] results in increased expression of MAP3K14 mRNA (PMID 27188386)
- [NOG protein co-treated with Phenylmercuric Acetate co-treated with dorsomorphin co-treated with 4-(5-benzo(1,3)dioxol-5-yl-4-pyridin-2-yl-1H-imidazol-2-yl)benzamide] results in increased expression of MAP3K14 mRNA (PMID 27188386)
- [NOG protein co-treated with entinostat co-treated with dorsomorphin co-treated with 4-(5-benzo(1,3)dioxol-5-yl-4-pyridin-2-yl-1H-imidazol-2-yl)benzamide] results in decreased expression of MAP3K2 mRNA (PMID 27188386)
- [NOG protein co-treated with Phenylmercuric Acetate co-treated with dorsomorphin co-treated with 4-(5-benzo(1,3)dioxol-5-yl-4-pyridin-2-yl-1H-imidazol-2-yl)benzamide] results in decreased expression of MAP3K2 mRNA (PMID 27188386)
- [NOG protein co-treated with Valproic Acid co-treated with dorsomorphin co-treated with 4-(5-benzo(1,3)dioxol-5-yl-4-pyridin-2-yl-1H-imidazol-2-yl)benzamide] results in decreased expression of MAP3K2 mRNA (PMID 27188386)
- [NOG protein co-treated with entinostat co-treated with dorsomorphin co-treated with 4-(5-benzo(1,3)dioxol-5-yl-4-pyridin-2-yl-1H-imidazol-2-yl)benzamide] results in decreased expression of MAP3K20 mRNA (PMID 27188386)
- [NOG protein co-treated with Phenylmercuric Acetate co-treated with dorsomorphin co-treated with 4-(5-benzo(1,3)dioxol-5-yl-4-pyridin-2-yl-1H-imidazol-2-yl)benzamide] results in increased expression of MAP3K20 mRNA (PMID 27188386)
- [NOG protein co-treated with trichostatin A co-treated with dorsomorphin co-treated with 4-(5-benzo(1,3)dioxol-5-yl-4-pyridin-2-yl-1H-imidazol-2-yl)benzamide] results in increased expression of MAP3K20 mRNA (PMID 27188386)
- [NOG protein co-treated with Valproic Acid co-treated with dorsomorphin co-treated with 4-(5-benzo(1,3)dioxol-5-yl-4-pyridin-2-yl-1H-imidazol-2-yl)benzamide] results in increased expression of MAP3K20 mRNA (PMID 27188386)
- [NOG protein co-treated with entinostat co-treated with dorsomorphin co-treated with 4-(5-benzo(1,3)dioxol-5-yl-4-pyridin-2-yl-1H-imidazol-2-yl)benzamide] results in increased expression of MAP3K21 mRNA (PMID 27188386)
- [NOG protein co-treated with Valproic Acid co-treated with dorsomorphin co-treated with 4-(5-benzo(1,3)dioxol-5-yl-4-pyridin-2-yl-1H-imidazol-2-yl)benzamide] results in increased expression of MAP3K21 mRNA (PMID 27188386)
- [NOG protein co-treated with trichostatin A co-treated with dorsomorphin co-treated with 4-(5-benzo(1,3)dioxol-5-yl-4-pyridin-2-yl-1H-imidazol-2-yl)benzamide] results in increased expression of MAP3K4 mRNA (PMID 27188386)
- [NOG protein co-treated with Valproic Acid co-treated with dorsomorphin co-treated with 4-(5-benzo(1,3)dioxol-5-yl-4-pyridin-2-yl-1H-imidazol-2-yl)benzamide] results in increased expression of MAP3K4 mRNA (PMID 27188386)
- [NOG protein co-treated with entinostat co-treated with dorsomorphin co-treated with 4-(5-benzo(1,3)dioxol-5-yl-4-pyridin-2-yl-1H-imidazol-2-yl)benzamide] results in increased expression of MAP3K5 mRNA (PMID 27188386)
- [NOG protein co-treated with mercuric bromide co-treated with dorsomorphin co-treated with 4-(5-benzo(1,3)dioxol-5-yl-4-pyridin-2-yl-1H-imidazol-2-yl)benzamide] results in increased expression of MAP3K5 mRNA (PMID 27188386)
- [NOG protein co-treated with Phenylmercuric Acetate co-treated with dorsomorphin co-treated with 4-(5-benzo(1,3)dioxol-5-yl-4-pyridin-2-yl-1H-imidazol-2-yl)benzamide] results in increased expression of MAP3K5 mRNA (PMID 27188386)
- [NOG protein co-treated with Valproic Acid co-treated with dorsomorphin co-treated with 4-(5-benzo(1,3)dioxol-5-yl-4-pyridin-2-yl-1H-imidazol-2-yl)benzamide] results in increased expression of MAP3K5 mRNA (PMID 27188386)
- [NOG protein co-treated with Phenylmercuric Acetate co-treated with dorsomorphin co-treated with 4-(5-benzo(1,3)dioxol-5-yl-4-pyridin-2-yl-1H-imidazol-2-yl)benzamide] results in decreased expression of MAP3K7 mRNA (PMID 27188386)
- [NOG protein co-treated with Phenylmercuric Acetate co-treated with dorsomorphin co-treated with 4-(5-benzo(1,3)dioxol-5-yl-4-pyridin-2-yl-1H-imidazol-2-yl)benzamide] results in increased expression of MAP3K8 mRNA (PMID 27188386)
- [NOG protein co-treated with Valproic Acid co-treated with dorsomorphin co-treated with 4-(5-benzo(1,3)dioxol-5-yl-4-pyridin-2-yl-1H-imidazol-2-yl)benzamide] results in increased expression of MAP3K8 mRNA (PMID 27188386)
- [NOG protein co-treated with trichostatin A co-treated with dorsomorphin co-treated with 4-(5-benzo(1,3)dioxol-5-yl-4-pyridin-2-yl-1H-imidazol-2-yl)benzamide] results in decreased expression of MAP3K9 mRNA (PMID 27188386)
- [NOG protein co-treated with mercuric bromide co-treated with dorsomorphin co-treated with 4-(5-benzo(1,3)dioxol-5-yl-4-pyridin-2-yl-1H-imidazol-2-yl)benzamide] results in increased expression of MAP4 mRNA (PMID 27188386)
- [NOG protein co-treated with Phenylmercuric Acetate co-treated with dorsomorphin co-treated with 4-(5-benzo(1,3)dioxol-5-yl-4-pyridin-2-yl-1H-imidazol-2-yl)benzamide] results in increased expression of MAP4 mRNA (PMID 27188386)
- [NOG protein co-treated with Valproic Acid co-treated with dorsomorphin co-treated with 4-(5-benzo(1,3)dioxol-5-yl-4-pyridin-2-yl-1H-imidazol-2-yl)benzamide] results in decreased expression of MAP4 mRNA (PMID 27188386)
- [NOG protein co-treated with Phenylmercuric Acetate co-treated with dorsomorphin co-treated with 4-(5-benzo(1,3)dioxol-5-yl-4-pyridin-2-yl-1H-imidazol-2-yl)benzamide] results in decreased expression of MAP4K1 mRNA (PMID 27188386)
- [NOG protein co-treated with trichostatin A co-treated with dorsomorphin co-treated with 4-(5-benzo(1,3)dioxol-5-yl-4-pyridin-2-yl-1H-imidazol-2-yl)benzamide] results in increased expression of MAP4K4 mRNA (PMID 27188386)
- [NOG protein co-treated with trichostatin A co-treated with dorsomorphin co-treated with 4-(5-benzo(1,3)dioxol-5-yl-4-pyridin-2-yl-1H-imidazol-2-yl)benzamide] results in decreased expression of MAP4K5 mRNA (PMID 27188386)
- [NOG protein co-treated with belinostat co-treated with dorsomorphin co-treated with 4-(5-benzo(1,3)dioxol-5-yl-4-pyridin-2-yl-1H-imidazol-2-yl)benzamide] results in decreased expression of MAP6 mRNA (PMID 27188386)
- [NOG protein co-treated with mercuric bromide co-treated with dorsomorphin co-treated with 4-(5-benzo(1,3)dioxol-5-yl-4-pyridin-2-yl-1H-imidazol-2-yl)benzamide] results in decreased expression of MAP6 mRNA (PMID 27188386)
- [NOG protein co-treated with Panobinostat co-treated with dorsomorphin co-treated with 4-(5-benzo(1,3)dioxol-5-yl-4-pyridin-2-yl-1H-imidazol-2-yl)benzamide] results in decreased expression of MAP6 mRNA (PMID 27188386)
- [NOG protein co-treated with p-Chloromercuribenzoic Acid co-treated with dorsomorphin co-treated with 4-(5-benzo(1,3)dioxol-5-yl-4-pyridin-2-yl-1H-imidazol-2-yl)benzamide] results in decreased expression of MAP6 mRNA (PMID 27188386)
- [NOG protein co-treated with Phenylmercuric Acetate co-treated with dorsomorphin co-treated with 4-(5-benzo(1,3)dioxol-5-yl-4-pyridin-2-yl-1H-imidazol-2-yl)benzamide] results in decreased expression of MAP6 mRNA (PMID 27188386)
- [NOG protein co-treated with trichostatin A co-treated with dorsomorphin co-treated with 4-(5-benzo(1,3)dioxol-5-yl-4-pyridin-2-yl-1H-imidazol-2-yl)benzamide] results in decreased expression of MAP6 mRNA (PMID 27188386)
- [NOG protein co-treated with Valproic Acid co-treated with dorsomorphin co-treated with 4-(5-benzo(1,3)dioxol-5-yl-4-pyridin-2-yl-1H-imidazol-2-yl)benzamide] results in decreased expression of MAP6 mRNA (PMID 27188386)
- [NOG protein co-treated with mercuric bromide co-treated with dorsomorphin co-treated with 4-(5-benzo(1,3)dioxol-5-yl-4-pyridin-2-yl-1H-imidazol-2-yl)benzamide] results in decreased expression of MAP7 mRNA (PMID 27188386)
- [NOG protein co-treated with p-Chloromercuribenzoic Acid co-treated with dorsomorphin co-treated with 4-(5-benzo(1,3)dioxol-5-yl-4-pyridin-2-yl-1H-imidazol-2-yl)benzamide] results in decreased expression of MAP7 mRNA (PMID 27188386)
- [NOG protein co-treated with Phenylmercuric Acetate co-treated with dorsomorphin co-treated with 4-(5-benzo(1,3)dioxol-5-yl-4-pyridin-2-yl-1H-imidazol-2-yl)benzamide] results in decreased expression of MAP7 mRNA (PMID 27188386)
- [NOG protein co-treated with trichostatin A co-treated with dorsomorphin co-treated with 4-(5-benzo(1,3)dioxol-5-yl-4-pyridin-2-yl-1H-imidazol-2-yl)benzamide] results in decreased expression of MAP7 mRNA (PMID 27188386)
- [NOG protein co-treated with belinostat co-treated with dorsomorphin co-treated with 4-(5-benzo(1,3)dioxol-5-yl-4-pyridin-2-yl-1H-imidazol-2-yl)benzamide] results in decreased expression of MAP7D2 mRNA (PMID 27188386)
- [NOG protein co-treated with Panobinostat co-treated with dorsomorphin co-treated with 4-(5-benzo(1,3)dioxol-5-yl-4-pyridin-2-yl-1H-imidazol-2-yl)benzamide] results in decreased expression of MAP7D2 mRNA (PMID 27188386)
- [NOG protein co-treated with Valproic Acid co-treated with dorsomorphin co-treated with 4-(5-benzo(1,3)dioxol-5-yl-4-pyridin-2-yl-1H-imidazol-2-yl)benzamide] results in increased expression of MAP7D2 mRNA (PMID 27188386)
- [NOG protein co-treated with trichostatin A co-treated with dorsomorphin co-treated with 4-(5-benzo(1,3)dioxol-5-yl-4-pyridin-2-yl-1H-imidazol-2-yl)benzamide] results in decreased expression of MAP9 mRNA (PMID 27188386)
- 4-(5-benzo(1,3)dioxol-5-yl-4-pyridin-2-yl-1H-imidazol-2-yl)benzamide inhibits the reaction [[Cadmium Chloride results in increased abundance of Cadmium] which results in increased phosphorylation of MAPK1 protein] (PMID 30804470)
- [NOG protein co-treated with entinostat co-treated with dorsomorphin co-treated with 4-(5-benzo(1,3)dioxol-5-yl-4-pyridin-2-yl-1H-imidazol-2-yl)benzamide] results in decreased expression of MAPK10 mRNA (PMID 27188386)
- [NOG protein co-treated with mercuric bromide co-treated with dorsomorphin co-treated with 4-(5-benzo(1,3)dioxol-5-yl-4-pyridin-2-yl-1H-imidazol-2-yl)benzamide] results in decreased expression of MAPK10 mRNA (PMID 27188386)
- [NOG protein co-treated with Panobinostat co-treated with dorsomorphin co-treated with 4-(5-benzo(1,3)dioxol-5-yl-4-pyridin-2-yl-1H-imidazol-2-yl)benzamide] results in decreased expression of MAPK10 mRNA (PMID 27188386)
- [NOG protein co-treated with Phenylmercuric Acetate co-treated with dorsomorphin co-treated with 4-(5-benzo(1,3)dioxol-5-yl-4-pyridin-2-yl-1H-imidazol-2-yl)benzamide] results in decreased expression of MAPK10 mRNA (PMID 27188386)
- [NOG protein co-treated with trichostatin A co-treated with dorsomorphin co-treated with 4-(5-benzo(1,3)dioxol-5-yl-4-pyridin-2-yl-1H-imidazol-2-yl)benzamide] results in decreased expression of MAPK10 mRNA (PMID 27188386)
- [NOG protein co-treated with trichostatin A co-treated with dorsomorphin co-treated with 4-(5-benzo(1,3)dioxol-5-yl-4-pyridin-2-yl-1H-imidazol-2-yl)benzamide] results in decreased expression of MAPK12 mRNA (PMID 27188386)
- [NOG protein co-treated with Vorinostat co-treated with dorsomorphin co-treated with 4-(5-benzo(1,3)dioxol-5-yl-4-pyridin-2-yl-1H-imidazol-2-yl)benzamide] results in decreased expression of MAPK12 mRNA (PMID 27188386)
- [NOG protein co-treated with entinostat co-treated with dorsomorphin co-treated with 4-(5-benzo(1,3)dioxol-5-yl-4-pyridin-2-yl-1H-imidazol-2-yl)benzamide] results in increased expression of MAPK13 mRNA (PMID 27188386)
- [NOG protein co-treated with Panobinostat co-treated with dorsomorphin co-treated with 4-(5-benzo(1,3)dioxol-5-yl-4-pyridin-2-yl-1H-imidazol-2-yl)benzamide] results in increased expression of MAPK13 mRNA (PMID 27188386)
- [NOG protein co-treated with Valproic Acid co-treated with dorsomorphin co-treated with 4-(5-benzo(1,3)dioxol-5-yl-4-pyridin-2-yl-1H-imidazol-2-yl)benzamide] results in increased expression of MAPK13 mRNA (PMID 27188386)
- 4-(5-benzo(1,3)dioxol-5-yl-4-pyridin-2-yl-1H-imidazol-2-yl)benzamide inhibits the reaction [[Cadmium Chloride results in increased abundance of Cadmium] which results in increased phosphorylation of MAPK3 protein] (PMID 30804470)
- 4-(5-benzo(1,3)dioxol-5-yl-4-pyridin-2-yl-1H-imidazol-2-yl)benzamide inhibits the reaction [[Cadmium Chloride results in increased abundance of Cadmium] which results in increased phosphorylation of MAPK8 protein] (PMID 30804470)
- [NOG protein co-treated with trichostatin A co-treated with dorsomorphin co-treated with 4-(5-benzo(1,3)dioxol-5-yl-4-pyridin-2-yl-1H-imidazol-2-yl)benzamide] results in decreased expression of MAPK8 mRNA (PMID 27188386)
- [NOG protein co-treated with Valproic Acid co-treated with dorsomorphin co-treated with 4-(5-benzo(1,3)dioxol-5-yl-4-pyridin-2-yl-1H-imidazol-2-yl)benzamide] results in decreased expression of MAPK8 mRNA (PMID 27188386)
- [NOG protein co-treated with Valproic Acid co-treated with dorsomorphin co-treated with 4-(5-benzo(1,3)dioxol-5-yl-4-pyridin-2-yl-1H-imidazol-2-yl)benzamide] results in increased expression of MAPKAP1 mRNA (PMID 27188386)
- [NOG protein co-treated with entinostat co-treated with dorsomorphin co-treated with 4-(5-benzo(1,3)dioxol-5-yl-4-pyridin-2-yl-1H-imidazol-2-yl)benzamide] results in decreased expression of MAPRE2 mRNA (PMID 27188386)
- [NOG protein co-treated with Valproic Acid co-treated with dorsomorphin co-treated with 4-(5-benzo(1,3)dioxol-5-yl-4-pyridin-2-yl-1H-imidazol-2-yl)benzamide] results in increased expression of MAPT mRNA (PMID 27188386)
- [NOG protein co-treated with p-Chloromercuribenzoic Acid co-treated with dorsomorphin co-treated with 4-(5-benzo(1,3)dioxol-5-yl-4-pyridin-2-yl-1H-imidazol-2-yl)benzamide] results in decreased expression of MARCHF1 mRNA (PMID 27188386)
- [NOG protein co-treated with entinostat co-treated with dorsomorphin co-treated with 4-(5-benzo(1,3)dioxol-5-yl-4-pyridin-2-yl-1H-imidazol-2-yl)benzamide] results in increased expression of MARCHF3 mRNA (PMID 27188386)
- [NOG protein co-treated with Phenylmercuric Acetate co-treated with dorsomorphin co-treated with 4-(5-benzo(1,3)dioxol-5-yl-4-pyridin-2-yl-1H-imidazol-2-yl)benzamide] results in decreased expression of MARCHF3 mRNA (PMID 27188386)
